lipoate salvage I

Organisms with evidence: Bacillus subtilis subtilis 168, Escherichia coli K-12 substr. MG1655, Thermoplasma acidophilum
Source: MetaCyc

Identifier: PWY0-522
Pathway class: Lipoate Biosynthesis and Salvage
Expected taxonomic range: Archaea; Fungi; Metazoa; Bacteria
References: PMID 19520844, 11382754, 10103005, 814874, 11389890, 8206909, 8002607, 2188967, 8444795, 6794598, 1655709

Summary:
About lipoate

(R)-lipoate is a sulfur-containing cofactor found in many prokaryotic and eukaryotic organisms. It is utilized by several enzymes involved in oxidative metabolism, including the pyruvate dehydrogenase complex [PMID 814874, 6794598, 8444795], the 2-oxoglutarate decarboxylation to succinyl-CoA [PMID 814874, 6794598, 8444795], the 2-oxoisovalerate decarboxylation to isobutanoyl-CoA [PMID 2188967], and the glycine cleavage [PMID 1655709, 8444795].

Each of these enzyme complexes is composed of multiple copies of three enzymes: a substrate-specific decarboxylase-dehydrogenase (E1), a dihydrolipoamide acyltransferase (E2) specific for each type of complex, and a dihydrolipoamide dehydrogenase (E3), a flavoprotein that is a common component of these multienzyme complexes. E1 catalyzes both the decarboxylation of the α-keto acid and the subsequent reductive acylation of the lipoyl moiety, which is covalently bound to E2. E2 catalyzes the acyl transfer step, and E3 catalyzes the reoxidation of the dihydrolipoyl moiety with NAD as the ultimate electron acceptor [PMID 2188967]. The lipoate cofactor is bound to the E2 by an amide linkage between its carboxylate moiety and a specific lysine residue in the enzyme [PMID 8444795].

About This Pathway

In this pathway the enzyme lipoate-protein ligase A (LplA, LplB or LplJ, depending on strain) attaches pre-existing lipoate that has been imported from outside the cell to an E2 enzyme, thus catalyzing a salvage pathway [PMID 8002607]. The pathway has been shown to occur in archaea [PMID 19520844], bacteria [PMID 8206909, 8002607] and animals [PMID 10103005, 11382754].

It is generally believed that mammals primarily rely on salvaged (R)-lipoate. Even though the genes encoding LipA and LipB have been identified in mammalian genomes, and it has been shown that mammalian cells are capable of synthesizing (R)-lipoate in mitochondria [PMID 11389890], their significance is not fully understood. The ligation of salvaged (R)-lipoate in mammals is performed by a single enzyme, LplA (lipoate protein ligase A), which catalyzes both the activation of (R)-lipoate to a lipoyl-adenylate intermediate, and the ligation of the later to the E2 subunits, as described here [PMID 10103005, 11382754]. A similar enzyme has been characterized in bacteria [PMID 8206909, 8002607].

In most Archaea the enzyme that catalyzes these reactions is a heterodimer, composed of proteins encoded by lplA and lplB genes [PMID 19520844]. LplB is required for lipoyl-adenylate formation but is not required for transfer of the lipoyl moiety of lipoyl-adenylate to acceptor proteins [PMID 19520844].

For the de novo synthesis of lipoate from octanoate or octanoyl-[acp], see lipoate biosynthesis and incorporation I and lipoate biosynthesis and incorporation II.

Reactions in order:
1. H+ + (R)-lipoate + ATP => (lipoyl)adenylate + diphosphate (EC 2.7.7.63; RXN-8654)
   enzyme: lipoate adenylyl transferase [Listeria monocytogenes], encoded by lplA1 (Q8Y8H3), lplA2 (Q8Y8X8)
   enzyme: lipoate-protein ligase [Bacillus subtilis], encoded by lplJ (BSU10250); located in cytosol
   enzyme: lipoate-ATP adenylate transferase [Thermoplasma acidophilum], encoded by lplA (Ta0514) + lplB (Ta0513)
   enzyme: lipoate-ATP adenylate transferase [Escherichia coli], encoded by lplA (b4386); located in cytosol
2. (lipoyl)adenylate + a [lipoyl-carrier protein]-L-lysine => a [lipoyl-carrier protein]-N6-lipoyl-L-lysine + AMP + 2 H+ (EC 2.7.7.63; RXN-8655)
   enzyme: lipoyl-adenylate-protein ligase [Thermoplasma acidophilum], encoded by lplA (Ta0514) + lplB (Ta0513)
   enzyme: lipoate-protein ligase [Bacillus subtilis], encoded by lplJ (BSU10250); located in cytosol
   enzyme: lipoyl-adenylate-protein ligase [Escherichia coli], encoded by lplA (b4386); located in cytosol

Genes (5): lplA1, lplJ, lplA2, lplA, lplB
